ModelSEED model template for human. Each reaction is followed by the functional roles that bring it into a model.

ATP + 2'-Deoxy-5-hydroxymethylcytidine-5'-diphosphate <=> ADP + 2'-Deoxy-5-hydroxymethylcytidine-5'-triphosphate (rxn00107; conditional)
  requires: nucleoside-diphosphate kinase (EC 2.7.4.6)
ADP + 2'-Deoxy-5-hydroxymethylcytidine-5'-diphosphate <=> ATP + 5-Hydroxymethyldeoxycytidylate (rxn00108; conditional)
H2O + 5-10-Methylenetetrahydrofolate + dCMP <=> Tetrahydrofolate + 5-Hydroxymethyldeoxycytidylate (rxn01223; conditional)
  requires: Deoxycytidylate 5-hydroxymethyltransferase (EC 2.1.2.8)
H2O + UDP => Phosphate + H+ + UMP (rxn00116; conditional)
ATP + UMP <=> ADP + UDP (rxn00119; conditional)
  requires: Uridylate kinase (EC 2.7.4.-)
ATP + UDP <=> ADP + UTP (rxn00117; conditional)
  requires: Nucleoside diphosphate kinase (EC 2.7.4.6) OR nucleoside-diphosphate kinase (EC 2.7.4.6)
H2O + UTP => Phosphate + UDP + H+ (rxn00120; conditional)
H2O + CMP <=> ribose-5-phosphate + Cytosine (rxn00362; conditional)
H2O + H+ + Cytosine => NH3 + Uracil (rxn00717; conditional)
  requires: Cytosine deaminase (EC 3.5.4.1)
Uracil + ribose-5-phosphate => H2O + Pseudouridine 5'-phosphate (rxn00776; conditional)
  requires: (tRNA pseudouridine synthase B (EC 4.2.1.70) AND tRNA pseudouridine synthase A (EC 4.2.1.70)) OR (Ribosomal large subunit pseudouridine synthase D (EC 4.2.1.70) AND Ribosomal large subunit pseudouridine synthase C (EC 4.2.1.70) AND Ribosomal large subunit pseudouridine synthase E (EC 5.4.99.-) AND Ribosomal large subunit pseudouridine synthase B (EC 4.2.1.70) AND Ribosomal large subunit pseudouridine synthase A (EC 4.2.1.70) AND Ribosomal small subunit pseudouridine synthase A (EC 4.2.1.70))
ATP + Pseudouridine <=> ADP + H+ + Pseudouridine 5'-phosphate (rxn02375; conditional)
Uracil + alpha-D-Ribose 5-phosphate <=> H2O + Pseudouridine 5'-phosphate (rxn15113; gapfilling)
H2O + CMP => Phosphate + Cytidine (rxn00363; conditional)
  requires: 5'-nucleotidase (EC 3.1.3.5)
ATP + Cytidine <=> ADP + CMP + H+ (rxn00365; conditional)
  requires: Uridine kinase (EC 2.7.1.48) [C1] OR Uridine kinase (EC 2.7.1.48)
ATP + CMP <=> ADP + CDP (rxn00364; conditional)
  requires: Cytidylate kinase (EC 2.7.4.14)
H2O + CDP => Phosphate + CMP + H+ (rxn00366; conditional)
H2O + 2 ATP + L-Glutamine + H2CO3 => 2 ADP + Phosphate + L-Glutamate + 2 H+ + Carbamoylphosphate (rxn00414; conditional)
  requires: Carbamoyl-phosphate synthase large chain (EC 6.3.5.5) AND Carbamoyl-phosphate synthase small chain (EC 6.3.5.5)
L-Aspartate + Carbamoylphosphate => Phosphate + H+ + N-Carbamoyl-L-aspartate (rxn01018; conditional)
  requires: Aspartate carbamoyltransferase (EC 2.1.3.2) OR Aspartate carbamoyltransferase regulatory chain (PyrI)
H2O + S-Dihydroorotate <=> H+ + N-Carbamoyl-L-aspartate (rxn01465; conditional)
  requires: Dihydroorotase (EC 3.5.2.3)
H+ + Orotidylic acid => CO2 + UMP (rxn00710; conditional)
  requires: Orotidine 5'-phosphate decarboxylase (EC 4.1.1.23) OR orotidine-5'-phosphate decarboxylase (EC 4.1.1.23)
H2O + UMP => Phosphate + Uridine (rxn00708; conditional)
  requires: 5'-nucleotidase (EC 3.1.3.5)
ATP + Uridine <=> ADP + H+ + UMP (rxn00709; conditional)
  requires: Uridine kinase (EC 2.7.1.48) [C1] OR Uridine kinase (EC 2.7.1.48)
Uracil + PRPP => PPi + UMP (rxn00711; conditional)
  requires: Pyrimidine operon regulatory protein PyrR AND Uracil phosphoribosyltransferase (EC 2.4.2.9)
O2 + Uracil + FMNH2 => FMN + (Z)-3-Ureidoacrylate peracid (rxn16776; gapfilling)
H2O + (Z)-3-Ureidoacrylate peracid <=> H+ + Carbamate + (Z)-3-Peroxyaminoacrylate (rxn16794; gapfilling)
Aminoacrylate => (Z)-3-Peroxyaminoacrylate (rxn16828; gapfilling)
H2O + UppppU => UTP + 2 H+ + UMP (rxn00714; conditional)
  requires: Bis(5'-nucleosyl)-tetraphosphatase (asymmetrical) (EC 3.6.1.17)
UTP + Cytidine <=> UDP + CMP + H+ (rxn00368; conditional)
  requires: Uridine kinase (EC 2.7.1.48) [C1] OR Uridine kinase (EC 2.7.1.48)
NAD + Hydrouracil <=> NADH + H+ + Uracil (rxn00719; conditional)
NADP + Hydrouracil <=> NADPH + H+ + Uracil (rxn00720; conditional)
  requires: Dihydropyrimidine dehydrogenase [NADP+] (EC 1.3.1.2)
Phosphate + Uridine <=> Uracil + Ribose 1-phosphate (rxn01366; conditional)
  requires: Pyrimidine-nucleoside phosphorylase (EC 2.4.2.2) OR Uridine phosphorylase (EC 2.4.2.3)
Phosphate + Cytidine <=> Cytosine + Ribose 1-phosphate (rxn01648; conditional)
  requires: Pyrimidine-nucleoside phosphorylase (EC 2.4.2.2)
H2O + CMP <=> Cytosine + alpha-D-Ribose 5-phosphate (rxn15049; gapfilling)
H2O + Cytidine <=> D-Ribose + Cytosine (rxn01541; conditional)
H2O + Cytidine <=> Cytosine + beta-D-Ribofuranose (rxn15306; gapfilling)
H2O + H+ + 5-Methylcytosine => NH3 + Thymine (rxn01025; conditional)
  requires: Cytosine deaminase (EC 3.5.4.1)
NAD + Dihydrothymine <=> NADH + H+ + Thymine (rxn01027; conditional)
NADP + Dihydrothymine <=> NADPH + H+ + Thymine (rxn01028; conditional)
  requires: Dihydropyrimidine dehydrogenase [NADP+] (EC 1.3.1.2)
Phosphate + Thymidine <=> Thymine + deoxyribose-1-phosphate (rxn01146; conditional)
  requires: Thymidine phosphorylase (EC 2.4.2.4)
Phosphate + Deoxyuridine <=> Uracil + deoxyribose-1-phosphate (rxn01799; conditional)
  requires: Purine nucleoside phosphorylase (EC 2.4.2.1) OR Pyrimidine-nucleoside phosphorylase (EC 2.4.2.2) OR purine-nucleoside phosphorylase (EC 2.4.2.1)
O2 + S-Dihydroorotate => H2O2 + Orotate (rxn01360; conditional)
  requires: dihydroorotate dehydrogenase (fumarate) (EC 1.3.98.1)
NAD + S-Dihydroorotate <=> NADH + H+ + Orotate (rxn01361; conditional)
PRPP + Orotate => PPi + Orotidylic acid (rxn01362; conditional)
  requires: Orotate phosphoribosyltransferase (EC 2.4.2.10)
H2O + Hydrouracil => H+ + 3-Ureidopropanoate (rxn01626; conditional)
  requires: Dihydropyrimidinase (EC 3.5.2.2)
H2O + 2 H+ + 3-Ureidopropanoate => CO2 + NH3 + beta-Alanine (rxn00654; conditional)
  requires: Beta-ureidopropionase (EC 3.5.1.6)
H2O + Dihydrothymine => H+ + 3-Ureidoisobutyrate (rxn02190; conditional)
  requires: Dihydropyrimidinase (EC 3.5.2.2)
H2O + 2 H+ + 3-Ureidoisobutyrate => CO2 + NH3 + 3-Aminoisobutanoate (rxn03188; conditional)
  requires: Beta-ureidopropionase (EC 3.5.1.6)
H2O + 2',3'-Cyclic UMP => H+ + 3'-UMP (rxn02522; conditional)
  requires: 2',3'-cyclic-nucleotide 2'-phosphodiesterase (EC 3.1.4.16)
H2O + 3'-UMP => Phosphate + Uridine (rxn01367; conditional)
UTP + Uridine <=> UDP + H+ + UMP (rxn00712; conditional)
  requires: Uridine kinase (EC 2.7.1.48) [C1]
GTP + Uridine <=> GDP + H+ + UMP (rxn00713; conditional)
  requires: Uridine kinase (EC 2.7.1.48) [C1] OR Uridine kinase (EC 2.7.1.48)
ITP + Uridine <=> H+ + IDP + UMP (rxn00715; conditional)
  requires: Uridine kinase (EC 2.7.1.48) [C1] OR Uridine kinase (EC 2.7.1.48)
ITP + Cytidine <=> CMP + H+ + IDP (rxn00707; conditional)
  requires: Cytidylate kinase (EC 2.7.4.14)
H2O + 2',3'-Cyclic CMP => H+ + 3'-CMP (rxn02762; conditional)
  requires: 2',3'-cyclic-nucleotide 2'-phosphodiesterase (EC 3.1.4.16)
H2O + 3'-CMP => Phosphate + Cytidine (rxn01704; conditional)
GTP + Cytidine <=> GDP + CMP + H+ (rxn00369; conditional)
  requires: Uridine kinase (EC 2.7.1.48) [C1] OR Uridine kinase (EC 2.7.1.48)
H2O + Malonylurea <=> Malonuric acid (rxn06105; conditional)
H2O + Malonuric acid <=> H+ + Urea + Malonate (rxn07445; conditional)
2 H2O + 5-Methylbarbiturate <=> 2 H+ + Urea + Methylmalonate (rxn11578; conditional)
Fumarate + S-Dihydroorotate <=> Succinate + Orotate (rxn13251; gapfilling)
S-Dihydroorotate + Chinone <=> Orotate + Quinol (rxn14299; conditional)
NADP + Hydracrylic acid <=> NADPH + H+ + 3-Oxopropanoate (rxn16149; gapfilling)
H2O + H+ + Aminoacrylate => NH3 + 3-Oxopropanoate (rxn16829; gapfilling)
H2O + CTP <=> PPi + CMP + H+ (rxn00367; conditional)
H2O + CTP + H+ => NH3 + UTP (rxn00407; conditional)
  requires: Deoxycytidine triphosphate deaminase (EC 3.5.4.13)
ATP + NH3 + UTP <=> ADP + Phosphate + CTP + 2 H+ (rxn00410; conditional)
  requires: CTP synthase (EC 6.3.4.2)
H2O + CTP => Phosphate + H+ + CDP (rxn00408; conditional)
ATP + CDP <=> ADP + CTP (rxn00409; conditional)
  requires: Nucleoside diphosphate kinase (EC 2.7.4.6) OR nucleoside-diphosphate kinase (EC 2.7.4.6)
CTP + trdrd => H2O + dCTP + trdox (rxn05235; conditional)
  requires: Ribonucleotide reductase of class III (anaerobic), large subunit (EC 1.17.4.2) OR ribonucleoside-triphosphate reductase (EC 1.17.4.2)
H2O + dCTP => PPi + H+ + dCMP (rxn01222; conditional)
H2O + H+ + dCMP => NH3 + dUMP (rxn01217; conditional)
  requires: dCMP deaminase (EC 3.5.4.12)
ATP + dUMP <=> ADP + dUDP (rxn01517; conditional)
  requires: Uridylate kinase (EC 2.7.4.-) OR dTMP kinase (EC 2.7.4.9)
ATP + dUDP <=> ADP + dUTP (rxn01678; conditional)
  requires: Nucleoside diphosphate kinase (EC 2.7.4.6) OR nucleoside-diphosphate kinase (EC 2.7.4.6)
H2O + dUTP => PPi + H+ + dUMP (rxn01519; conditional)
  requires: Deoxyuridine 5'-triphosphate nucleotidohydrolase (EC 3.6.1.23)
5-10-Methylenetetrahydrofolate + dUMP => dTMP + Dihydrofolate (rxn01520; conditional)
  requires: Thymidylate synthase (EC 2.1.1.45)
H2O + dTMP => Phosphate + Thymidine (rxn01145; conditional)
  requires: 5'-nucleotidase (EC 3.1.3.5)
ATP + Thymidine <=> ADP + H+ + dTMP (rxn01143; conditional)
  requires: Thymidine kinase (EC 2.7.1.21)
ATP + dTMP <=> ADP + dTDP (rxn01513; conditional)
  requires: Thymidylate kinase (EC 2.7.4.9) OR dTMP kinase (EC 2.7.4.9)
H2O + dTDP => Phosphate + H+ + dTMP (rxn01511; conditional)
H2O + ATP + L-Glutamine + UTP => ADP + Phosphate + L-Glutamate + CTP + 2 H+ (rxn00412; conditional)
  requires: CTP synthase (EC 6.3.4.2)
H2O + UTP => PPi + H+ + UMP (rxn00463; conditional)
dATP + Uridine <=> H+ + UMP + dADP (rxn01129; conditional)
  requires: Uridine kinase (EC 2.7.1.48) [C1]
dATP + Cytidine <=> CMP + H+ + dADP (rxn01128; conditional)
  requires: Uridine kinase (EC 2.7.1.48) [C1]
H2O + Uridine <=> Uracil + D-Ribose (rxn00797; conditional)
H2O + dCMP => Phosphate + Deoxycytidine (rxn01218; conditional)
  requires: 5'-nucleotidase (EC 3.1.3.5)
ATP + Deoxycytidine <=> ADP + H+ + dCMP (rxn01220; conditional)
  requires: Deoxycytidine kinase (EC 2.7.1.74)
ATP + dCMP <=> ADP + dCDP (rxn01219; conditional)
  requires: Cytidylate kinase (EC 2.7.4.14)
H2O + dCDP => Phosphate + H+ + dCMP (rxn01221; conditional)
H2O + H+ + Cytidine => NH3 + Uridine (rxn01368; conditional)
  requires: Cytidine deaminase (EC 3.5.4.5)
dGTP + Uridine <=> H+ + UMP + dGDP (rxn01370; conditional)
  requires: Uridine kinase (EC 2.7.1.48) [C1]
dGTP + Cytidine <=> CMP + H+ + dGDP (rxn01510; conditional)
  requires: Uridine kinase (EC 2.7.1.48) [C1]
ATP + dTDP <=> ADP + TTP (rxn01512; conditional)
  requires: Nucleoside diphosphate kinase (EC 2.7.4.6) OR nucleoside-diphosphate kinase (EC 2.7.4.6)
H2O + TTP => Phosphate + H+ + dTDP (rxn01514; conditional)
TTP + Cytidine <=> CMP + H+ + dTDP (rxn01515; conditional)
  requires: Uridine kinase (EC 2.7.1.48) [C1]
Uridine + TTP <=> H+ + UMP + dTDP (rxn01516; conditional)
  requires: Uridine kinase (EC 2.7.1.48) [C1]
Uridine + dCTP <=> H+ + UMP + dCDP (rxn01674; conditional)
  requires: Uridine kinase (EC 2.7.1.48) [C1]
ATP + dCDP <=> ADP + dCTP (rxn01673; conditional)
  requires: Nucleoside diphosphate kinase (EC 2.7.4.6) OR nucleoside-diphosphate kinase (EC 2.7.4.6)
H2O + H+ + dCTP => NH3 + dUTP (rxn01672; conditional)
  requires: Deoxycytidine triphosphate deaminase (EC 3.5.4.13)
H2O + dUTP => Phosphate + H+ + dUDP (rxn01677; conditional)
UDP + trdrd => H2O + dUDP + trdox (rxn06075; conditional)
  requires: Ribonucleotide reductase of class Ia (aerobic), beta subunit (EC 1.17.4.1) OR (Ribonucleotide reductase of class Ib (aerobic), beta subunit (EC 1.17.4.1) AND Ribonucleotide reduction protein NrdI AND Ribonucleotide reductase of class Ib (aerobic), alpha subunit (EC 1.17.4.1)) OR Ribonucleotide reductase of class Ia (aerobic), alpha subunit (EC 1.17.4.1)
UTP + trdrd => H2O + dUTP + trdox (rxn05236; conditional)
  requires: Ribonucleotide reductase of class III (anaerobic), large subunit (EC 1.17.4.2) OR ribonucleoside-triphosphate reductase (EC 1.17.4.2)
Uridine + dUTP <=> H+ + UMP + dUDP (rxn01679; conditional)
  requires: Uridine kinase (EC 2.7.1.48) [C1]
ATP + Deoxyuridine <=> ADP + H+ + dUMP (rxn01518; conditional)
  requires: Thymidine kinase (EC 2.7.1.21)
H2O + dUMP => Phosphate + Deoxyuridine (rxn01521; conditional)
  requires: 5'-nucleotidase (EC 3.1.3.5) OR 5-nucleotidase SurE (EC 3.1.3.5)
dCTP + Cytidine <=> CMP + H+ + dCDP (rxn01705; conditional)
  requires: Uridine kinase (EC 2.7.1.48) [C1]
CDP + trdrd => H2O + dCDP + trdox (rxn06076; conditional)
  requires: Ribonucleotide reductase of class Ia (aerobic), beta subunit (EC 1.17.4.1) OR (Ribonucleotide reductase of class Ib (aerobic), beta subunit (EC 1.17.4.1) AND Ribonucleotide reduction protein NrdI AND Ribonucleotide reductase of class Ib (aerobic), alpha subunit (EC 1.17.4.1)) OR Ribonucleotide reductase of class Ia (aerobic), alpha subunit (EC 1.17.4.1)
dUTP + Cytidine <=> CMP + H+ + dUDP (rxn01706; conditional)
  requires: Uridine kinase (EC 2.7.1.48) [C1]
H2O + H+ + Deoxycytidine => NH3 + Deoxyuridine (rxn01800; conditional)
  requires: Cytidine deaminase (EC 3.5.4.5)
5-10-Methylenetetrahydrofolate + dUMP + FADH2 <=> FAD + Tetrahydrofolate + dTMP (rxn04464; conditional)
  requires: Thymidylate synthase (FAD) (EC 2.1.1.148)
2 H2O + dCTP <=> PPi + NH3 + dUMP (rxn05059; conditional)
NADPH + H+ + 5-10-Methylenetetrahydrofolate + dUMP => NADP + Tetrahydrofolate + dTMP (rxn37797; gapfilling)
NADPH + H+ + trdox <=> NADP + trdrd (rxn05289; conditional)
  requires: Thioredoxin reductase (EC 1.8.1.9)
H2O + Uridine <=> Uracil + beta-D-Ribofuranose (rxn15118; gapfilling)
H2O + 2 H+ + 3-Ureidoisobutyrate => CO2 + NH3 + D-3-Amino-isobutanoate (rxn15489; gapfilling)
H2O + 2 H+ + 3-Ureidoisobutyrate => CO2 + NH3 + L-3-Amino-isobutyrate (rxn15490; gapfilling)
H2O + Ureidoacrylate <=> H+ + Carbamate + Aminoacrylate (rxn16826; gapfilling)
NADH + (Z)-3-Ureidoacrylate peracid => H2O + NAD + Ureidoacrylate (rxn16827; gapfilling)

Name of this pathway: Pyrimidine metabolism